Esomeprazole Metabolism Pathway (Old) (SMP0000612, PW000588)

Organism: Homo sapiens
Category: Metabolite Pathway / Drug Metabolism

Description:
Esomeprazole, sold as Nexium, is a proton pump inhibitor (PPI) class drug that suppresses the final step in gastric acid production. In this pathway, esomeprazole is taken orally and is oxidized in the stomach to form the active metabolite of esomeprazole. This active metabolite then binds covalently to the potassium-transporting ATPase protein subunits, found at the secretory surface of the gastric parietal cell, preventing any stimulus. Because the drug binds covalently, its effects are dose-dependent and last much longer than similar drugs that bind to the protein non-covalently. This is because additional ATPase enzymes must be created to replace the ones covalently bound by pantoprazole. Esomeprazole is used to manage gastroesophageal reflux disease, to prevent stomach ulcers, and can be used to help treat the effects of a H. pylori infection.

Reactions:
1. Hydrogen Ion + Esomeprazole => Active Metabolite of Esomeprazole; in Cytoplasm

Regulation:
Inhibition (-): Active Metabolite of Esomeprazole inhibition of H+/K+ ATPase; Active Metabolite of Esomeprazole [Cytosol]; H(+)/K(+) ATPase subunit (ATP4B, ATP4A)

Linked pathways:
Active Metabolite of Esomeprazole inhibition of H+/K+ ATPase

Proteins:
Potassium-transporting ATPase alpha chain 1 (ATP4A, P20648); Potassium-transporting ATPase subunit beta (ATP4B, P51164)

Metabolites:
Active Metabolite of Esomeprazole; Esomeprazole; Hydrogen Ion

References:
PMID 10963283, PMID 19606942, PMID 1656976, PMID 15057823, PMID 15489334, PMID 2160952, PMID 2176086, PMID 15057824